# WNT9B
Organism: Homo sapiens
Protein name: Protein Wnt-9b

Receptors in cell-cell communication lists:
FZD10+LRP6: listed by CellCall (via LIANA), CellChatDB (via LIANA), CellChatDB v2, Cellinker (via LIANA), ICELLNET v2, LIANA consensus, OmniPath ligrecextra; WNT signalling; secreted signaling; KEGG: hsa04310; Wnt pathway; PMID 23209147, 28733458
FZD4+LRP6: listed by CellCall (via LIANA), CellChatDB (via LIANA), CellChatDB v2, Cellinker (via LIANA), ICELLNET v2, LIANA consensus, OmniPath ligrecextra; WNT signalling; secreted signaling; KEGG: hsa04310; Wnt pathway; PMID 23209147, 28733458
FZD5+LRP6: listed by CellCall (via LIANA), CellChatDB (via LIANA), CellChatDB v2, Cellinker (via LIANA), ICELLNET v2, LIANA consensus, OmniPath ligrecextra; WNT signalling; secreted signaling; KEGG: hsa04310; Wnt pathway; PMID 23209147, 28733458, 18509025
FZD8+LRP6: listed by CellCall (via LIANA), CellChatDB (via LIANA), CellChatDB v2, Cellinker (via LIANA), ICELLNET v2, LIANA consensus, OmniPath ligrecextra; WNT signalling; secreted signaling; KEGG: hsa04310; Wnt pathway; PMID 23209147, 28733458
FZD1+LRP6: listed by CellCall (via LIANA), CellChatDB (via LIANA), CellChatDB v2, Cellinker (via LIANA), LIANA consensus, OmniPath ligrecextra; WNT signalling; secreted signaling; KEGG: hsa04310; PMID 23209147
FZD10+LRP5: listed by CellCall (via LIANA), CellChatDB (via LIANA), CellChatDB v2, ICELLNET v2, LIANA consensus, OmniPath ligrecextra; WNT signalling; secreted signaling; KEGG: hsa04310; Wnt pathway; PMID 23209147, 28733458
FZD2+LRP6: listed by CellCall (via LIANA), CellChatDB (via LIANA), CellChatDB v2, Cellinker (via LIANA), LIANA consensus, OmniPath ligrecextra; WNT signalling; secreted signaling; KEGG: hsa04310; PMID 23209147
FZD3+LRP6: listed by CellCall (via LIANA), CellChatDB (via LIANA), CellChatDB v2, Cellinker (via LIANA), LIANA consensus, OmniPath ligrecextra; WNT signalling; secreted signaling; KEGG: hsa04310; PMID 23209147
FZD4+LRP5: listed by CellCall (via LIANA), CellChatDB (via LIANA), CellChatDB v2, ICELLNET v2, LIANA consensus, OmniPath ligrecextra; WNT signalling; secreted signaling; KEGG: hsa04310; Wnt pathway; PMID 23209147, 28733458
FZD5+LRP5: listed by CellCall (via LIANA), CellChatDB (via LIANA), CellChatDB v2, ICELLNET v2, LIANA consensus, OmniPath ligrecextra; WNT signalling; secreted signaling; KEGG: hsa04310; Wnt pathway; PMID 23209147, 28733458
FZD6+LRP6: listed by CellCall (via LIANA), CellChatDB (via LIANA), CellChatDB v2, Cellinker (via LIANA), LIANA consensus, OmniPath ligrecextra; WNT signalling; secreted signaling; KEGG: hsa04310; PMID 23209147
FZD7+LRP6: listed by CellCall (via LIANA), CellChatDB (via LIANA), CellChatDB v2, Cellinker (via LIANA), LIANA consensus, OmniPath ligrecextra; WNT signalling; secreted signaling; KEGG: hsa04310; PMID 23209147
FZD8+LRP5: listed by CellCall (via LIANA), CellChatDB (via LIANA), CellChatDB v2, ICELLNET v2, LIANA consensus, OmniPath ligrecextra; WNT signalling; secreted signaling; KEGG: hsa04310; Wnt pathway; PMID 23209147, 28733458
FZD9+LRP6: listed by CellCall (via LIANA), CellChatDB (via LIANA), CellChatDB v2, Cellinker (via LIANA), LIANA consensus, OmniPath ligrecextra; WNT signalling; secreted signaling; KEGG: hsa04310; PMID 23209147, 20093360
FZD1+LRP5: listed by CellCall (via LIANA), CellChatDB (via LIANA), CellChatDB v2, LIANA consensus, OmniPath ligrecextra; WNT signalling; secreted signaling; KEGG: hsa04310; PMID 23209147
FZD2+LRP5: listed by CellCall (via LIANA), CellChatDB (via LIANA), CellChatDB v2, LIANA consensus, OmniPath ligrecextra; WNT signalling; secreted signaling; KEGG: hsa04310; PMID 23209147
FZD3+LRP5: listed by CellCall (via LIANA), CellChatDB (via LIANA), CellChatDB v2, LIANA consensus, OmniPath ligrecextra; WNT signalling; secreted signaling; KEGG: hsa04310; PMID 23209147
FZD6+LRP5: listed by CellCall (via LIANA), CellChatDB (via LIANA), CellChatDB v2, LIANA consensus, OmniPath ligrecextra; WNT signalling; secreted signaling; KEGG: hsa04310; PMID 23209147
FZD7+LRP5: listed by CellCall (via LIANA), CellChatDB (via LIANA), CellChatDB v2, LIANA consensus, OmniPath ligrecextra; WNT signalling; secreted signaling; KEGG: hsa04310; PMID 23209147
FZD8 (Frizzled-8): listed by CellCall (via LIANA), ConnectomeDB2025, NicheNet v2, Pavlicev 2017, connectomeDB2020; secreted ligand; PMID 28733458, 20093360
FZD9+LRP5: listed by CellCall (via LIANA), CellChatDB (via LIANA), CellChatDB v2, LIANA consensus, OmniPath ligrecextra; WNT signalling; secreted signaling; KEGG: hsa04310; PMID 23209147
LRP5 (Low-density lipoprotein receptor-related protein 5): listed by CellCall (via LIANA), Cellinker (via LIANA), ConnectomeDB2025, NicheNet v1, NicheNet v2; inferred from the human pair; predicted; PMID 22433869
LRP6 (Low-density lipoprotein receptor-related protein 6): listed by CellCall (via LIANA), CellTalkDB, ConnectomeDB2025, NicheNet v1, NicheNet v2; inferred from the human pair; predicted; PMID 20093360
FZD10 (Frizzled-10): listed by CellCall (via LIANA), ConnectomeDB2025, NicheNet v2, connectomeDB2020; secreted ligand; PMID 28733458
FZD4 (Frizzled-4): listed by CellCall (via LIANA), ConnectomeDB2025, NicheNet v2, connectomeDB2020; secreted ligand; PMID 28733458
FZD5 (Frizzled-5): listed by CellCall (via LIANA), ConnectomeDB2025, NicheNet v2, connectomeDB2020; secreted ligand; PMID 28733458, 30978219, 25892522
FZD1 (Frizzled-1): listed by Kirouac 2010 (via LIANA), NicheNet v2, OmniPath ligrecextra; stimulation
CHRNA1 (Acetylcholine receptor subunit alpha): listed by NicheNet v1, NicheNet v2; predicted
FZD3 (Frizzled-3): listed by NicheNet v1, NicheNet v2; predicted
FZD6 (Frizzled-6): listed by ConnectomeDB2025, NicheNet v2; PMID 24873871
CER1 (Cerberus): listed by CellPhoneDB v5; Signaling by WNT inhibition; ligand-ligand; inhibitory; PMID 10067895
FRZB (Secreted frizzled-related protein 3): listed by CellPhoneDB v5; Signaling by WNT inhibition; ligand-ligand; inhibitory; PMID 12775774
FZD2 (Frizzled-2): listed by NicheNet v2
FZD7 (Frizzled-7): listed by NicheNet v2
FZD9 (Frizzled-9): listed by NicheNet v2
LRP5+FZD1: listed by CellPhoneDB v5; Signaling by WNT; ligand-receptor; PMID 24532711
LRP5+FZD10: listed by CellPhoneDB v5; Signaling by WNT; ligand-receptor; PMID 24532711
LRP5+FZD2: listed by CellPhoneDB v5; Signaling by WNT; ligand-receptor; PMID 24532711
LRP5+FZD3: listed by CellPhoneDB v5; Signaling by WNT; ligand-receptor; PMID 24532711
LRP5+FZD4: listed by CellPhoneDB v5; Signaling by WNT; ligand-receptor; PMID 24532711
LRP5+FZD5: listed by CellPhoneDB v5; Signaling by WNT; ligand-receptor; PMID 24532711
LRP5+FZD6: listed by CellPhoneDB v5; Signaling by WNT; ligand-receptor; PMID 24532711
LRP5+FZD7: listed by CellPhoneDB v5; Signaling by WNT; ligand-receptor; PMID 24532711
LRP5+FZD8: listed by CellPhoneDB v5; Signaling by WNT; ligand-receptor; PMID 24532711
LRP5+FZD9: listed by CellPhoneDB v5; Signaling by WNT; ligand-receptor; PMID 24532711
LRP6+FZD1: listed by CellPhoneDB v5; Signaling by WNT; ligand-receptor; PMID 24532711
LRP6+FZD10: listed by CellPhoneDB v5; Signaling by WNT; ligand-receptor; PMID 24532711
LRP6+FZD2: listed by CellPhoneDB v5; Signaling by WNT; ligand-receptor; PMID 24532711
LRP6+FZD3: listed by CellPhoneDB v5; Signaling by WNT; ligand-receptor; PMID 24532711
LRP6+FZD4: listed by CellPhoneDB v5; Signaling by WNT; ligand-receptor; PMID 24532711
LRP6+FZD5: listed by CellPhoneDB v5; Signaling by WNT; ligand-receptor; PMID 24532711
LRP6+FZD6: listed by CellPhoneDB v5; Signaling by WNT; ligand-receptor; PMID 24532711
LRP6+FZD7: listed by CellPhoneDB v5; Signaling by WNT; ligand-receptor; PMID 24532711
LRP6+FZD8: listed by CellPhoneDB v5; Signaling by WNT; ligand-receptor; PMID 24532711
LRP6+FZD9: listed by CellPhoneDB v5; Signaling by WNT; ligand-receptor; PMID 24532711
SFRP1 (Secreted frizzled-related protein 1): listed by CellPhoneDB v5; Signaling by WNT inhibition; ligand-ligand; inhibitory; PMID 12775774
SFRP2 (Secreted frizzled-related protein 2): listed by CellPhoneDB v5; Signaling by WNT inhibition; ligand-ligand; inhibitory; PMID 12775774
SFRP4 (Secreted frizzled-related protein 4): listed by CellPhoneDB v5; Signaling by WNT inhibition; ligand-ligand; inhibitory; PMID 12775774
SFRP5 (Secreted frizzled-related protein 5): listed by CellPhoneDB v5; Signaling by WNT inhibition; ligand-ligand; inhibitory; PMID 12775774
WIF1 (Wnt inhibitory factor 1): listed by CellPhoneDB v5; Signaling by WNT inhibition; ligand-ligand; inhibitory; PMID 12775774